Reaction: NADP+ + Pregnanediol <-> H+ + NADPH + 3alpha-Hydroxy-5beta-pregnane-20-one (SABIO-RK)

Homo sapiens: 20alpha-hydroxysteroid dehydrogenase (EC 1.1.1.149), AKR1C4 (P17516). Source: Selective and potent inhibitors of human 20alpha-hydroxysteroid dehydrogenase (AKR1C1) that metabolizes neurosteroids derived from progesterone (PMID 12604236).
  - 3alpha-Hydroxy-5beta-pregnane-20-one + H+ + NADPH => Pregnanediol + NADP+; recombinant; pH 7, 25 °C; concentration(NADPH) 0.0001 M, Km(3alpha-Hydroxy-5beta-pregnane-20-one) 5e-07 M, kcat 0.01217 s^-1, kcat/Km(3alpha-Hydroxy-5beta-pregnane-20-one) 2.5e+04 M^-1 s^-1
Homo sapiens: 20alpha-hydroxysteroid dehydrogenase (EC 1.1.1.149), AKR1C3 (P42330). Source: Selective and potent inhibitors of human 20alpha-hydroxysteroid dehydrogenase (AKR1C1) that metabolizes neurosteroids derived from progesterone (PMID 12604236).
  - 3alpha-Hydroxy-5beta-pregnane-20-one + H+ + NADPH => Pregnanediol + NADP+; recombinant; pH 7, 25 °C; concentration(3alpha-Hydroxy-5beta-pregnane-20-one) 1e-05 M, concentration(NADPH) 0.0001 M, kcat 0.001 s^-1
Homo sapiens: 20alpha-hydroxysteroid dehydrogenase (EC 1.1.1.149), AKR1C2 (P52895). Source: Selective and potent inhibitors of human 20alpha-hydroxysteroid dehydrogenase (AKR1C1) that metabolizes neurosteroids derived from progesterone (PMID 12604236).
  - 3alpha-Hydroxy-5beta-pregnane-20-one + H+ + NADPH => Pregnanediol + NADP+; recombinant; pH 7, 25 °C; concentration(NADPH) 0.0001 M, Km(3alpha-Hydroxy-5beta-pregnane-20-one) 4.5e-06 M, kcat 0.007 s^-1, kcat/Km(3alpha-Hydroxy-5beta-pregnane-20-one) 1500 M^-1 s^-1
Homo sapiens: 20alpha-hydroxysteroid dehydrogenase (EC 1.1.1.149), AKR1C1 (Q04828). Source: Selective and potent inhibitors of human 20alpha-hydroxysteroid dehydrogenase (AKR1C1) that metabolizes neurosteroids derived from progesterone (PMID 12604236).
  - NADPH + 3alpha-Hydroxy-5beta-pregnane-20-one + H+ => Pregnanediol + NADP+; recombinant; pH 7, 25 °C; kcat 0.1833 s^-1, Km(3alpha-Hydroxy-5beta-pregnane-20-one) 3.3e-06 M, concentration(NADPH) 0.0001 M, kcat/Km(3alpha-Hydroxy-5beta-pregnane-20-one) 5.5e+04 M^-1 s^-1
  - NADPH + H+ + 3alpha-Hydroxy-5beta-pregnane-20-one => NADP+ + Pregnanediol; rate law Ordered Bi Bi; recombinant; pH 7, 25 °C; Ki(NADP+) 4.6e-06 M, Km(NADPH) 2.1e-06 M, Ki(NADPH) 8e-07 M, Km(3alpha-Hydroxy-5beta-pregnane-20-one) 1.2e-06 M, Km(NADP+) 9e-07 M, Vmax 3.333e-06 mol s^-1 g^-1, Km(Pregnanediol) 1.1e-06 M, Vmax 3.5e-06 mol s^-1 g^-1
Homo sapiens: 20alpha-hydroxysteroid dehydrogenase (EC 1.1.1.149), AKR1C1 (Q04828). Source: Selectivity determinants of inhibitor binding to human 20alpha-hydroxysteroid dehydrogenase: crystal structure of the enzyme in ternary complex with coenzyme and the potent inhibitor 3,5-dichlorosalicylic acid (PMID 18620380).
  - Pregnanediol + NADP+ => 3alpha-Hydroxy-5beta-pregnane-20-one + H+ + NADPH; inhibited by 3,5-Dichlorosalicylic acid; rate law Inhibition; recombinant; pH 7.4, 25 °C; concentration(NADP+) 0.00025 M, Ki(3,5-Dichlorosalicylic acid) 5.9e-09 ± 8e-10 M
  - Pregnanediol + NADP+ => 3alpha-Hydroxy-5beta-pregnane-20-one + NADPH + H+; inhibited by 3,5-Dichlorosalicylic acid
  - Pregnanediol + NADP+ => H+ + NADPH + 3alpha-Hydroxy-5beta-pregnane-20-one; inhibited by 3,5-Dichlorosalicylic acid
  - Pregnanediol + NADP+ => 3alpha-Hydroxy-5beta-pregnane-20-one + H+ + NADPH; inhibited by 3,5-Dichlorosalicylic acid
Homo sapiens: 20alpha-hydroxysteroid dehydrogenase (EC 1.1.1.149), AKR1C1 (Q04828). Source: Relationship of human liver dihydrodiol dehydrogenases to hepatic bile-acid-binding protein and an oxidoreductase of human colon cells (PMID 8573067).
  - NADPH + H+ + 3alpha-Hydroxy-5beta-pregnane-20-one => NADP+ + Pregnanediol; tissue liver; recombinant; pH 7.4, 25 °C; Km(3alpha-Hydroxy-5beta-pregnane-20-one) 1e-06 M, concentration(NADPH) 0.0001 M, kcat 0.03167 s^-1
  - H+ + NADPH + 3alpha-Hydroxy-5beta-pregnane-20-one => Pregnanediol + NADP+; tissue liver; pH 7.4, 25 °C; concentration(NADPH) 0.0001 M, Km(3alpha-Hydroxy-5beta-pregnane-20-one) 2e-06 M, kcat 0.02667 s^-1
Homo sapiens: 3alpha-hydroxysteroid 3-dehydrogenase (EC 1.1.1.357), AKR1C1 (Q04828). Source: Selectivity determinants of inhibitor binding to human 20alpha-hydroxysteroid dehydrogenase: crystal structure of the enzyme in ternary complex with coenzyme and the potent inhibitor 3,5-dichlorosalicylic acid (PMID 18620380).
  - NADP+ + Pregnanediol => H+ + NADPH + 3alpha-Hydroxy-5beta-pregnane-20-one; inhibited by 3,5-Dichlorosalicylic acid
Homo sapiens: 3alpha-hydroxysteroid 3-dehydrogenase (EC 1.1.1.357), AKR1C1 (Q04828). Source: Relationship of human liver dihydrodiol dehydrogenases to hepatic bile-acid-binding protein and an oxidoreductase of human colon cells (PMID 8573067).
  - NADP+ + Pregnanediol => H+ + NADPH + 3alpha-Hydroxy-5beta-pregnane-20-one; tissue liver; recombinant; pH 7.4, 25 °C; concentration(NADP+) 0.00025 M, kcat 0.1317 s^-1, Km(Pregnanediol) 3e-06 M
  - NADP+ + Pregnanediol => 3alpha-Hydroxy-5beta-pregnane-20-one + H+ + NADPH; tissue liver; pH 7.4, 25 °C; kcat 0.075 s^-1, concentration(NADP+) 0.00025 M, Km(Pregnanediol) 3e-06 M
Tetrahymena pyriformis: 20alpha-hydroxysteroid dehydrogenase (EC 1.1.1.149), P35430. Source: Purification and characterization of a novel dimeric 20 alpha-hydroxysteroid dehydrogenase from Tetrahymena pyriformis (PMID 8280099).
  - 3alpha-Hydroxy-5beta-pregnane-20-one + H+ + NADPH => Pregnanediol + NADP+
  - Pregnanediol + NADP+ => H+ + 3alpha-Hydroxy-5beta-pregnane-20-one + NADPH